EC 2.1.1.54: deoxycytidylate C-methyltransferase

Class: Transferases (EC 2.-.-.-) > Transferring one-carbon groups (EC 2.1.-.-) > Methyltransferases (EC 2.1.1.-)
Reaction catalysed:
- dCMP + (6R)-5,10-methylene-5,6,7,8-tetrahydrofolate = 5-methyldeoxycytidine 5'-phosphate + 7,8-dihydrofolate
Rhea reactions: dCMP + (6R)-5,10-methylene-5,6,7,8-tetrahydrofolate = 5-methyldeoxycytidine 5'-phosphate + 7,8-dihydrofolate (RHEA:11568)
Comments:
- dCMP is methylated by formaldehyde in the presence of tetrahydrofolate.
- CMP, dCTP and CTP can act as acceptor, more slowly.
